# Sox6 (SRY (sex determining region Y)-box 6)

Organism: Mus musculus
Source: TRRUST v2
Content: regulatory links found by sentence-based text mining and checked by hand

Activated targets (2):
- Pthlh (parathyroid hormone-like peptide): PMID 19759178
- Trp53 (transformation related protein 53): PMID 21084391

Repressed targets (2):
- Ccnd1 (cyclin D1): PMID 17412698
- Fgf3 (fibroblast growth factor 3): PMID 11504872
